Compound: L-Histidine
KEGG compound C00135
Also called: (S)-alpha-Amino-1H-imidazole-4-propionic acid

## Properties
- Formula: C6H9N3O2
- Exact mass: 155.0695
- Mol weight: 155.15

## Reactions
- L-Histidinol + 2 NAD+ + H2O <=> L-Histidine + 2 NADH + 2 H+ (R01158, EC 1.1.1.23)
- L-Histidine + S-Adenosyl-L-methionine <=> N(pi)-Methyl-L-histidine + S-Adenosyl-L-homocysteine (R01159, EC 2.1.1.-)
- Acetyl-CoA + L-Histidine <=> CoA + N-Acetyl-L-histidine (R01160, EC 2.3.1.33)
- L-Histidine + 2-Oxoglutarate <=> Imidazol-5-yl-pyruvate + L-Glutamate (R01161, EC 2.6.1.38)
- L-Histidinal + H2O + NAD+ <=> L-Histidine + NADH + H+ (R01163, EC 1.1.1.23)
- ATP + L-Histidine + beta-Alanine <=> ADP + Orthophosphate + Carnosine (R01164, EC 6.3.2.11)
- Carnosine + H2O <=> beta-Alanine + L-Histidine (R01166, EC 3.4.13.18, 3.4.13.20)
- L-Histidine <=> Histamine + CO2 (R01167, EC 4.1.1.22)
- L-Histidine <=> Urocanate + Ammonia (R01168, EC 4.3.1.3)
- L-Histidine + 3 S-Adenosyl-L-methionine + H+ <=> Hercynine + 3 S-Adenosyl-L-homocysteine (R01169, EC 2.1.1.44)
- ATP + L-Histidine + 4-Aminobutanoate <=> ADP + Orthophosphate + Homocarnosine (R01991, EC 6.3.2.11)
- Homocarnosine + H2O <=> 4-Aminobutanoate + L-Histidine (R01992, EC 3.4.13.18, 3.4.13.20)
- ATP + L-Histidine + tRNA(His) <=> AMP + Diphosphate + L-Histidyl-tRNA(His) (R03655, EC 6.1.1.21)
- L-Histidine + 3-Methylbutanoic acid <=> Dolichotheline (R08412)
- L-Histidine <=> Pilocarpine (R08413)
- S-Adenosyl-L-methionine + L-Histidine <=> S-Adenosyl-L-homocysteine + Nalpha-Methylhistidine (R10523, EC 2.1.1.44)
- Pyridoxal phosphate + L-Histidine <=> 4-Amino-2-methyl-5-(phosphooxymethyl)pyrimidine (R10686)
- L-Histidine + L-Cysteine + Oxygen <=> S-(L-Histidin-5-yl)-L-cysteine S-oxide + H2O (R11015, EC 1.14.99.52)
- L-Histidine <=> D-Histidine (R12313, EC 5.1.1.24)
- L-Tryptophan + L-Histidine <=> Histidyltryptophyldiketopiperazine (R12436, EC 6.3.2.-)

## Pathways
- Histidine metabolism (map00340)
- Staurosporine biosynthesis (map00404)
- beta-Alanine metabolism (map00410)
- D-Amino acid metabolism (map00470)
- Aminoacyl-tRNA biosynthesis (map00970)
- Biosynthesis of plant secondary metabolites (map01060)
- Biosynthesis of alkaloids derived from histidine and purine (map01065)
- Metabolic pathways (map01100)
- Biosynthesis of secondary metabolites (map01110)
- Biosynthesis of amino acids (map01230)
- ABC transporters (map02010)
- Cornified envelope formation (map04382)
- Protein digestion and absorption (map04974)
- Central carbon metabolism in cancer (map05230)

## Modules
- Histidine biosynthesis, PRPP => histidine (M00026)
- Histidine degradation, histidine => N-formiminoglutamate => glutamate (M00045)
- Staphylopine biosynthesis, L-histidine => staphylopine (M00949)
- Ergothioneine biosynthesis, fungi, histidine => ergothioneine (M01061)
- Ergothioneine anaerobic biosynthesis, histidine => ergothioneine (M01063)

## Networks
- Histidine metabolism (nt06037)
- Neuroactive ligand signaling (nt06544)
- Cornified envelope formation (nt06545)

## Classification
- Compounds with biological roles > Peptides > Amino acids > Common amino acids

## Comment
- Same as: D00032

## Cross-references
- CAS: 71-00-1
- PubChem: 3435
- ChEBI: 15971
- KNApSAcK: C00001363
- PDB-CCD: HIS[PDBj]
- J-GLOBAL: J4.881J
